Protein: Nsf (N-ethylmaleimide sensitive fusion protein)
Species: Mus musculus
Database: PhosphoSitePlus regulatory sites
Protein type: Adaptor/scaffold; Autophagy; EC 3.6.4.6; Protease; Vesicle
UniProt: P46460

Modified sites with a known effect (2):
- S460 phosphorylation: MNRHIKAsTKVEVDM | domain AAA_lid_3 | function: intracellular localization; enzymatic activity, induced | PMID 20962217
- S569 phosphorylation: FPFIKICsPDKMIGF | domain AAA | function: molecular association, regulation | process: exocytosis, altered | protein binding: NSF (induced) | note: inhibits oligomerization, modulates exocytosis | PMID 16461345
